MNXR122103: reaction in the MetaNetX namespace

Reaction: 4-hydroxy-1-pyrroline-2-carboxylate (MNXM1992) + Acceptor (MNXM8975) + 2 H2O (WATER) = cis-4-hydroxy-D-proline (MNXM2813) + a reduced two electron carrier (MNXM36) + O2 (MNXM735438)
Not balanced or not checked.
Compounds:
- 4-hydroxy-1-pyrroline-2-carboxylate (MNXM1992; chebi:57745), C5H6NO3, charge -1, SMILES O=C([O-])C1=NCC(O)C1
- Acceptor (MNXM8975; keggC:C00028)
- H2O (WATER; mnx:WATER), H2O, charge 0, SMILES [H]O[H]
- cis-4-hydroxy-D-proline (MNXM2813; chebi:57690), C5H9NO3, charge 0, SMILES O=C([O-])[C@H]1C[C@@H](O)C[NH2+]1
- a reduced two electron carrier (MNXM36; metacycM:Donor-H2), H4*, charge 0, SMILES [H][*]([H])([H])[H]
- O2 (MNXM735438; chebi:15379), O2, charge 0, SMILES O=O
EC numbers: 1.14.19

The same reaction in each source database:
- MetaCyc RXN-8003: (4R)-4-hydroxy-D-proline + dioxygen + a reduced two electron carrier => 1-pyrroline-4-hydroxy-2-carboxylate + 2 H2O + an oxidized electron carrier + H+
- ModelSEED rxn40950: O2 + cis-4-Hydroxy-D-proline + Donor-H2 = 2 H2O + H+ + 1-Pyrroline-4-hydroxy-2-carboxylate + Acceptor
